Clavulanic acid and ticarcillin
KEGG drug D02503
Also called: Augpenin (TN); Timentin (TN)

Properties
Formula: C15H16N2O6S2. C8H9NO5
Exact mass: 583.093
Mol weight: 583.5881
Component: Clavulanic acid, Ticarcillin

Efficacy
Antibacterial

Interactions
Drug interaction

Classification
Anatomical Therapeutic Chemical (ATC) classification > J ANTIINFECTIVES FOR SYSTEMIC USE > J01 ANTIBACTERIALS FOR SYSTEMIC USE > J01C BETA-LACTAM ANTIBACTERIALS, PENICILLINS > J01CR Combinations of penicillins, incl. beta-lactamase inhibitors > J01CR03 Ticarcillin and beta-lactamase inhibitor
Anatomical Therapeutic Chemical (ATC) classification > J ANTIINFECTIVES FOR SYSTEMIC USE > J01 ANTIBACTERIALS FOR SYSTEMIC USE > J01R COMBINATIONS OF ANTIBACTERIALS > J01RA Combinations of antibacterials > J01RA01 Penicillins, combinations with other antibacterials
Antimicrobials > Antibacterials > Cell wall biosynthesis inhibitor, beta-lactam > Extended spectrum penicillin
Antimicrobials abbreviations > Antibacterials > Cell wall biosynthesis inhibitor, beta-lactam > Extended spectrum penicillin

Comment
ATC code: J01CR03 J01RA01

Cross-references
CAS: 86482-18-0
PubChem: 17396677
LigandBox: D02503
